Reaction: RCH2NH2:acceptor oxidoreductase (deaminating)
KEGG reaction R01854
Also called: aralkylamine:acceptor oxidoreductase (deaminating)

[Equation]
RCH2NH2 + H2O + Acceptor <=> Aldehyde + Ammonia + Reduced acceptor

[Compounds]
* H2O (C00001, H2O)
* Ammonia (C00014, NH3)
* Acceptor (C00028)
* Reduced acceptor (C00030)
* Aldehyde (C00071, CHOR)
* RCH2NH2 (C00375, CH4NR)

[Substrate-product pairs]
* Aldehyde / RCH2NH2 (RC01708)

[Comment]
* general reaction
